Pathway: dimethylallyl diphosphate biosynthesis
Organism: Prochlorococcus marinus (strain AS9601)

Class: Isoprenoid biosynthesis

Sub-pathway: dimethylallyl diphosphate from (2E)-4-hydroxy-3-methylbutenyl diphosphate
Step 1 of 1: 4-hydroxy-3-methylbut-2-enyl diphosphate reductase, gene ispH (A9601_02861), UniProt A2BP63, EC 1.17.7.4
  isopentenyl diphosphate + 2 oxidized [2Fe-2S]-[ferredoxin] + H2O = (2E)-4-hydroxy-3-methylbut-2-enyl diphosphate + 2 reduced [2Fe-2S]-[ferredoxin] + 2 H(+) [RHEA:24488]
  dimethylallyl diphosphate + 2 oxidized [2Fe-2S]-[ferredoxin] + H2O = (2E)-4-hydroxy-3-methylbut-2-enyl diphosphate + 2 reduced [2Fe-2S]-[ferredoxin] + 2 H(+) [RHEA:24825]
  Cofactors: [4Fe-4S] cluster
  Function: Catalyzes the conversion of 1-hydroxy-2-methyl-2-(E)-butenyl 4-diphosphate (HMBPP) into a mixture of isopentenyl diphosphate (IPP) and dimethylallyl diphosphate (DMAPP). Acts in the terminal step of the DOXP/MEP pathway for isoprenoid precursor biosynthesis.
  Evidence for the pathway: by sequence model
